Cofilin pathway in breast cancer invasion and metastasis
The cofilin pathway in breast cancer invasion and metastasis. Weigang Wang, et al. Nat Rev Cancer. ;7(6):429-440. PMC4270061, F2

a | In vivo studies in tumour cells indicate that EGF-stimulated phospholipase Cγ (PLCγ) hydrolyses phosphatidylinositol-4,5-bisphosphate (PIP2), causing the release of active cofilin locally from its complex with PIP2 in the plasma membrane. This activates cofilin asymmetrically inside the tumour cell to generate free barbed ends adjacent to the cell membrane facing the source of epidermal growth factor (EGF). Transient cofilin activity occurs as the result of the near simultaneous activation of the molecules within the cofilin pathway that both activate cofilin (PLCγ, slingshot (SSH) and chronophin) and inhibit cofilin (LIMK) by the EGF receptor. As a result, cofilin severs filaments locally to start polymerization and cell protrusion, and global LIMK activity inactivates cofilin that diffuses from the initial site of activation, thereby spatially sharpening cofilin activity. The signalling pathways from the receptor through G-proteins and LIMK are the same as in but redrawn here to show how LIMK captures cofilin that diffuses from the site of activation. This results in the sharpened localization of cofilin-dependent free barbed end production and the initiation of directional cell motility and chemotaxis. b | The cofilin activity cycle fits a local excitation global inhibition (LEGI) model of chemotaxis. Cofilin is activated asymmetrically inside the cell in response to the gradient in EGF detected by cell surface receptors from the front to the back of the cell. The asymmetry of cofilin activation inside the cell may follow the slope of the gradient of EGF. However, this shallow gradient in cofilin activation is locally sharpened by the global stimulation of LIMK activity, which is postulated to inactivate cofilin throughout the cell, resulting in a remnant of cofilin activity only on the side of the cell facing the EGF source (front). This is shown by the two lines indicating the cofilin activation gradient (sloping line) and global LIMK activity (horizontal line) resulting from the same stimulation with a shallow EGF gradient, thereby compressing the effective cofilin activity between them to sharpen cofilin activity to the side of the cell facing the EGF source.

Candidate Homo sapiens genes, from OCR of the figure and alias matching: EGFR, EGF, RHO
